MYCNOS (Homo sapiens): relations recorded in Comparative Toxicogenomics Database

MYCNOS is affected by 1,2,5,6,9,10-hexabromocyclododecane [PMID 19027819]; 17beta-estradiol [PMID 19027819]; 5-aza-2'-deoxycytidine [PMID 19027819]; Manganese [PMID 17175027]; Resveratrol [PMID 23557933]; benzo[a]pyrene [PMID 27901495]; folic acid [PMID 21867686]; manganese(II) chloride [PMID 17175027]; propofol [PMID 35238236]; sunitinib [PMID 31533062].